# The Type A Influenza Virus Matrix-2 Channel (M2-C) Family (TC 1.A.19)

Transporter Classification Database family. Class 1: Channels/Pores; subclass 1.A: α-Type Channels. Superfamily: Influenza A/B Virus M2 Protein (M2) Superfamily.

The mechanisms and functions of viral channel proteins have been reviewed by Fischer and Hsu (2011) and Fischer et al. (2012). The M1 and M2 matrix proteins of influenza virus type A are produced by alternative splicing of RNA segment 7, but only the first 9 residues are shared by the two proteins. The M2 'matrix' protein is a 97 amino acyl residue long integral membrane protein with an N-terminal extracellular domain (residues 1-23), a single transmembrane domain (residues 24-44) [D24PLVVAASIIGILHLILWILD44] and a large cytoplasmic domain (residues 45-97). It associates into pseudosymmetric homotetramers of parallel transmembrane α-helices with a tilt angle of 25-32o; (Tian et al., 2002). These four hydrophobic α-helices form the proton-selective channel. A 25-residue synthetic peptide of the same sequence forms a H+-selective channel with properties similar to those of the native 97-residue protein. Detailed structural information regarding the transmembrane domain of M2 is available. A two tetramer structure has been solved at 2.1 Å resolution with and without the inhibitor, amantadine. M2 resembles the NB glycopeptide ion channel of influenza virus type B (TC #1.A.32) in size, topology and function but lacks sequence similarity with it (Pielak and Chou, 2010). Not only the character of the membrane environment, but also the abundance of the phospholipid environment is important to achieve the M2 native structure (Wright et al. 2022). Large-scale reorientations of transmembrane helices during Influenza A M2 channel opening have been described (Paschke et al. 2023). The close state of influenza A M2 transmembrane domain is responsive to subtle structural changes of adamantyl amines (Georgiou et al. 2023).

The M2 channel protein is an essential component of the viral envelope because of its ability to form a highly selective, pH-regulated, proton-conducting channel. The virus enters the cell by internalization via the endocytic pathway. Viral uncoating, facilitated by the M2 H+ channel, takes place in the endosomes. The M2 channel allows protons to enter the virus' interior, and acidification weakens the interaction of the M1 protein with the ribonuclear core. M2 also modulates the pH of the trans-Golgi network. The anti-influenza virus drug, amantadine, is a specific blocker of the M2 H+ channel. In the presence of amantadine, viral uncoating is incomplete, and the ribonucleoprotein core fails to promote infection. Aminoadamantanes, including amantadine and rimantadine have been widely abandoned due to virus resistance, but thermodynamic considerations allow design of new derivatives (Homeyer et al. 2015). M2 exhibits 107 x selectivity for H+ over K+ (Moffat et al., 2008). ~250 H+ are transported per second, and the pKm is about 4.7 (Ivanovic et al., 2012).

Mechanistic analyses of the M2 channel have provided evidence against a mechanism involving the flux of hydronium ions (H3O+) through a channel. Instead, H+ is believed to interact with titratable histidyl groups within the channel. In this mechanism, two histidines in two separate subunits exist, one protonated (His+), the other unprotonated (His0), and the channel is open to the outside. When His0 binds H+, electrostatic repulsion causes a conformational change in the channel so that it opens inwardly. When the H+ passes in, the conformation reverts. This 'carrier-type' mechanism is dependent on the lipid environment and is consistent with the slow rate observed for H+ transport (Cady et al., 2007; Duong-Ly et al., 2005). The channel is also capable of transporting NH4+ and other cations. The M2 amphipathic helices facilitate pH-dependent conformational transition in influenza A virus (Torabifard et al. 2020).

Acharya et al., (2010) suggested that the conduction mechanism involves the exchange of protons between the His37 imidazole moieties of M2 and waters confined to the M2 bundle interior. Protons are conducted as the total charge of the four His37 side chains passes through 2(+) and 3(+) with a pKa near 6. A 1.65 A resolution X-ray structure of the transmembrane protein (residues 25-46), crystallized at pH 6.5, reveals a pore that is lined by alternating layers of sidechains and well-ordered water clusters, which offer a pathway for proton conduction. The His37 residues form a box-like structure, bounded on either side by water clusters with well-ordered oxygen atoms near by. The conformation of the protein, which is intermediate between structures previously solved at higher and lower pH, suggests a mechanism by which conformational changes might facilitate asymmetric diffusion through the channel in the presence of a proton gradient. Moreover, protons diffusing through the channel need not be localized to a single His37 imidazole, but instead may be delocalized over the entire His-box and associated water clusters. Thus, the new crystal structure provides a possible unification of the discrete site versus continuum conduction models (Acharya et al., 2010).

Leiding et al. (2010) showed that M2 has antiporter-like activity, facilitating K+ or Na+ efflux when protons flow down a concentration gradient into the vesicles. Cation efflux is very small except under conditions mimicking those encountered by the endosomally entrapped virus, in which protons are flowing through the channel. This proton/cation exchange function is consistent with the known high proton selectivity of the channel. Thus, M2 acts as a proton uniporter that occasionally allows K+ to flow to maintain electrical neutrality. Remarkably, as the pH inside M2-containing vesicles (pH(in)) decreases, the proton channel activity of M2 is inhibited, but its cation transport activity is activated. This reciprocal inhibition of proton flux and activation of cation flux with decreasing pH(in) first allows accumulation of protons in the early stages of acidification, then trapping of protons within the virus when low pH(in) is achieved.

The indole moiety of the single transmembrane tryptophan residue (position 41) is responsible for H+ gating (Tang et al., 2002). Thus, the side chain of Trp41 probably blocks the pore when the pHout is high so it is closed. When the pH is low, this side chain leaves the pore so it is open.The determinants for folding, drug binding, and proton translocation are packaged in a remarkably small peptide; residues 22-46 in M2 of 97aas (Ma et al., 2009).

Stouffer et al. (2008) described the crystal structure of the transmembrane-spanning region of the homotetrameric M2 protein in the presence and absence of the channel-blocking drug amantadine. pH-dependent structural changes occur near a set of conserved His and Trp residues that are involved in proton gating. The drug-binding site is lined by residues that are mutated in amantadine-resistant viruses. Binding of amantadine physically occludes the pore, and might also perturb the pK(a) of the critical His residue. A multistep mechanism allows the protein to fine-tune its pH-rate profile over a wide range of proton concentrations, arising from different protonation states of the H37 tetrad (Balannik et al., 2010).

In addition to its role in release of viral nucleoproteins, M2 in the trans-Golgi network (TGN) membrane prevents premature conformational rearrangement of newly synthesized haemagglutinin during transport to the cell surface by equilibrating the pH of the TGN with that of the host cell cytoplasm. Inhibiting the proton conductance of M2 using the anti-viral drug amantadine or rimantadine inhibits viral replication. The structure of the tetrameric M2 channel in complex with rimantadine has also been determined by NMR (Schnell and Chou, 2008). In the closed state, four tightly packed transmembrane helices define a narrow channel, in which a 'tryptophan gate' is locked by intermolecular interactions with aspartic acid. A carboxy-terminal, amphipathic helix oriented nearly perpendicular to the transmembrane helix forms an inward-facing base. Lowering the pH destabilizes the transmembrane helical packing and unlocks the gate, admitting water to conduct protons, whereas the C-terminal base remains intact, preventing dissociation of the tetramer. Rimantadine binds at four equivalent sites near the gate on the lipid-facing side of the channel and stabilizes the closed conformation of the pore. Drug-resistance mutations are predicted to counter the effect of drug binding by either increasing the hydrophilicity of the pore or weakening helix-helix packing, thus facilitating channel opening. Amantadine binds to the pore (Jing et al., 2008). The M2 amphipathic helix causes membrane curvature, which in turn perturbs the TM helix conformation (Wang et al., 2012).

The role of histidine in channel-forming transmembrane (TM) helices was investigated by comparing the TM helices from Virus protein 'u' (Vpu) and the M2 proton channel. Both proteins are members of the viroporin family of small membrane proteins that exhibit ion channel activity, and have a single TM helix that is capable of forming oligomers. The TM helices from both proteins have a conserved tryptophan towards the C-terminus. Alanine 18 of Vpu has been mutated to histidine in order to artificially introduce the same HXXXW motif that is central to the proton channel activity of M2. The mutated Vpu TMS resulted in an increase in helix tilt angle of 11° in lipid bilayers compared to the wild-type Vpu TMS. Wang et al. (2013) found the reverse when histidine 37 of the HXXXW motif in M2 was mutated to alanine; it decreased the helix tilt by 10° from that of wild-type M2. The tilt change was independent of both the helix length and the presence of tryptophan. Compared to wild-type M2, the H37A mutant displayed a lowered sensitivity to the proton concentration. The solvent accessibility of histidine-containing M2 was greater than without histidine. This suggests that the TM helix may increase the solvent exposure by changing its tilt angle in order to accommodate a polar/charged residue within the hydrophobic membrane region. The comparative results of M2, Vpu and their mutants demonstrate the significance of histidine in a transmembrane helix and the plasticity of the function and structure of ion channels stemming from changes at a single amino acid site.

Water molecules within the pore form hydrogen-bonded networks or 'water wires' from the channel entrance to His37. Pore-lining carbonyl groups are well situated to stabilize hydronium ions via second-shell interactions involving bridging water molecules. A collective switch of hydrogen bond orientations may contribute to the directionality of proton flux as His37 is dynamically protonated and deprotonated in the conduction cycle (Thomaston et al. 2015). M2 drug inhibitors interact with and disrupt networks of hydrogen-bonded waters that are widely utilized throughout nature to facilitate proton diffusion within proteins (Thomaston et al. 2018).

M2 colocalized and interacted with MAVS (mitochondrial antiviral signaling protein) on mitochondria, and positively regulated MAVS-mediated innate immunity. It induces reactive oxygen species (ROS) production that is required for activation of macroautophagy/autophagy and enhancement of MAVS signaling. The proton channel activity of M2 protein is essential for ROS production and antagonizing the autophagy pathway to control MAVS aggregation, thereby enhancing MAVS signal activity. Thus, M2 modulates host antiviral immunity (Wang et al. 2019).

Diazabicyclooctane derivatives with a constant charge of +2 block proton diffusion through the M2 ion channel (Vorobjev 2020). Two types of diazabicyclooctane derivatives were analyzed for binding to the M2 channel. An optimal structure was determined for a blocker to most efficiently block proton diffusion. The new molecule is advantageous over amantadine and rimantadine in having a positive charge of +2, which creates a positive electrostatic potential barrier to proton transport in addition to a steric barrier.

The generalized transport reaction catalyzed by the M2 channel is:

H+ (out) H+ (in).